BioModels BIOMD0000000499: Vizan2013 - TGF pathway long term signaling

Organism: Homo sapiens
Publication: PMID 24327760
Annotated as: GO:0007179, GO:0060395

Publication: Controlling long-term signaling: receptor dynamics determine attenuation and refractory behavior of the TGF-β pathway. | Vizán P, Miller DS, Gori I, Das D, Schmierer B, Hill CS | Science signaling , 12/ 2013 , Volume 6 , pages: ra106 , PubMed ID: 24327760 | 1Developmental Signalling Laboratory, Cancer Research UK London Research Institute, 44 Lincoln's Inn Fields, London WC2A 3LY, UK. | Understanding the complex dynamics of growth factor signaling requires both mechanistic and kinetic information. Although signaling dynamics have been studied for pathways downstream of receptor tyrosine kinases and G protein (heterotrimeric guanine nucleotide-binding protein)-coupled receptors, they have not been investigated for the transforming growth factor-β (TGF-β) superfamily pathways. Using an integrative experimental and mathematical modeling approach, we dissected the dynamic behavior of the TGF-β to Smad pathway, which is mediated by type I and type II receptor serine/threonine kinases, in response to acute, chronic, and repeated ligand stimulations. TGF-β exposure produced a transient response that attenuated over time, resulting in desensitized cells that were refractory to further acute stimulation. This loss of signaling competence depended on ligand binding, but not on receptor activity, and was restored only after the ligand had been depleted. Furthermore, TGF-β binding triggered the rapid depletion of signaling-competent receptors from the cell surface, with the type I and type II receptors exhibiting different degradation and trafficking kinetics. A computational model of TGF-β signal transduction from the membrane to the nucleus that incorporates our experimental findings predicts that autocrine signaling, such as that associated with tumorigenesis, severely compromises the TGF-β response, which we confirmed experimentally. Thus, we have shown that the long-term signaling behavior of the TGF-β pathway is determined by receptor dynamics, does not require TGF-β-induced gene expression, and influences context-dependent responses in vivo.

Compartments: Cell (size 1) GO:0005623

Species
- S22: symbol species_1; initial 0; fixed; UniProt Q15796 SMAD2. total cellular homomeric S22 complexes
- S24: symbol species_2; initial 0; fixed; UniProt Q15796 SMAD2; UniProt Q13485 SMAD4. total cellular heteromeric S24 complexes
- pS2tot: symbol species_3; initial 0; fixed; UniProt Q15796 SMAD2; KEGG C00562. total cellular pS2
- TGF: symbol species_4; initial 4; fixed; UniProt P01137 TGFB1. TGFbeta
- R: symbol species_5; initial 0.87963; fixed; UniProt P36897 TGFBR1; GO:0005622. nascent receptors
- S2c: symbol species_6; initial 1.1943; fixed; UniProt Q15796 SMAD2; GO:0005737. cytoplasmic, unphosphorylated Smad2
- Rcom: symbol species_7; initial 0.12037; fixed; UniProt P36897 TGFBR1; GO:0005622. TGFb bound receptors
- pS2c: symbol species_8; initial 0; fixed; UniProt Q15796 SMAD2; KEGG C00562; GO:0005737. Total cytoplasmic pS2
- Rcom_S: symbol species_9; initial 0.05; fixed; UniProt P36897 TGFBR1; GO:0016020. mature, competent receptors
- S2n: symbol species_10; initial 0.558934; fixed; UniProt Q15796 SMAD2; GO:0005634. nuclear unphosphorylated Smad2
- S22n: symbol species_11; initial 0; fixed; UniProt Q15796 SMAD2; GO:0005634. nuclear homomeric S22 complexes
- S4n: symbol species_12; initial 1; fixed; UniProt Q13485 SMAD4; GO:0005634. total nuclear Smad4
- S22c: symbol species_13; initial 0; fixed; UniProt Q15796 SMAD2; GO:0005737. cytoplasmic homomeric S22 complexes
- pS2n: symbol species_14; initial 0; fixed; UniProt Q15796 SMAD2; KEGG C00562; GO:0005634. total nuclear pS2
- pS2fn: symbol species_15; initial 0; fixed; UniProt Q15796 SMAD2; GO:0005634. monomeric nuclear pS2
- S24n: symbol species_16; initial 0; fixed; UniProt Q15796 SMAD2; UniProt Q13485 SMAD4; GO:0005634. nuclear heteromeric S24 complexes
- S24c: symbol species_17; initial 0; fixed; UniProt Q15796 SMAD2; UniProt Q13485 SMAD4; GO:0005737. cytoplasmic heteromeric S24 complexes
- S4fc: symbol species_18; initial 1; fixed; UniProt Q13485 SMAD4; GO:0005737. monomeric cytoplasmic Smad4
- S4c: symbol species_19; initial 1; fixed; UniProt Q13485 SMAD4; GO:0005737. total cytoplasmic Smad4
- pS2fc: symbol species_20; initial 0; fixed; UniProt Q15796 SMAD2; GO:0005737. monomeric cytoplasmic pS2
- S4fn: symbol species_21; initial 1; fixed; UniProt Q13485 SMAD4; GO:0005634. monomeric nuclear Smad4
- SBI: symbol species_22; initial 0; CHEBI:35222. Receptor inhibitor, either present or absent (1, 0)
- Rtot: symbol species_23; initial 1; fixed; UniProt P36897 TGFBR1. total receptors
- RT: symbol species_24; initial 0; fixed; UniProt P36897 TGFBR1. active receptors
- Rcom_I: symbol species_25; initial 0.0703704; fixed; UniProt P36897 TGFBR1
- Ract: symbol species_26; initial 0; fixed; UniProt P36897 TGFBR1

Rules and equations
- species_16 = (parameter_13 + 1) * species_2 - parameter_13 * species_17
- species_18 = species_19 - species_17
- parameter_10 = 0.171
- parameter_9 = parameter_8 / parameter_10
- parameter_19 = parameter_3
- parameter_21 = parameter_16 / (1 - parameter_16) * (parameter_4 + 1) / parameter_4
- species_20 = species_8 - 2 * species_13 - species_17
- species_23 = species_5 + species_7 + species_24 + species_26
- species_25 = species_7 * 1 / (1 + parameter_21)
- species_9 = species_7 * parameter_21 / (1 + parameter_21)
- species_10 = (parameter_13 + 1) * (parameter_14 - species_3) - parameter_13 * species_6
- species_11 = (parameter_13 + 1) * species_1 - parameter_13 * species_13
- species_12 = (parameter_13 + 1) * parameter_15 - parameter_13 * species_19
- species_21 = species_12 - species_16
- species_14 = (parameter_13 + 1) * species_3 - parameter_13 * species_8
- species_15 = species_14 - 2 * species_11 - species_16
- parameter_20 = (species_10 + species_14) / Metabolite_9
- d(species_1)/dt = 1 / (1 + parameter_13) * (parameter_9 * (parameter_13 * species_20^2 + species_15^2) - parameter_8 * (parameter_13 * species_13 + species_11))
- d(species_2)/dt = 1 / (parameter_13 + 1) * (parameter_9 * (parameter_13 * species_18 * species_20 + species_15 * species_21) - parameter_8 * (parameter_13 * species_17 + species_16))
- d(species_3)/dt = 1 / (1 + parameter_13) * (parameter_13 * parameter_6 * species_26 * parameter_17 / (parameter_17 + species_22) * species_6 - parameter_7 * species_15)
- d(species_4)/dt = parameter_1 * (parameter_27 + parameter_26 * species_16 - (parameter_18 * species_9 + parameter_25) * species_4)
- d(species_5)/dt = parameter_1 * ((1 - parameter_5) * (1 - parameter_16) - (parameter_4 + 1 - parameter_28) * species_5)
- d(species_6)/dt = parameter_2 * species_10 - (parameter_3 + parameter_6 * species_26 * parameter_17 / (parameter_17 + species_22)) * species_6
- d(species_7)/dt = parameter_1 * (parameter_4 * species_5 - (1 - parameter_28) * species_25 - parameter_18 * species_4 * species_9)
- d(species_8)/dt = parameter_6 * species_26 * parameter_17 / (parameter_17 + species_22) * species_6 + parameter_2 * species_15 - parameter_3 * (species_20 + parameter_11 * (species_17 + 2 * species_13))
- d(species_13)/dt = parameter_9 * species_20^2 - (parameter_8 + parameter_3 * parameter_11) * species_13
- d(species_17)/dt = parameter_9 * species_18 * species_20 - (parameter_8 + parameter_3 * parameter_11) * species_17
- d(species_19)/dt = parameter_19 * species_21 - parameter_3 * (species_18 + parameter_11 * species_17)
- d(species_24)/dt = parameter_1 * (parameter_18 * species_4 * species_9 - (parameter_22 + parameter_12 * (1 - parameter_28)) * species_24)
- d(species_26)/dt = parameter_1 * (parameter_22 * species_24 - parameter_12 * (1 - parameter_28) * species_26)

Parameters
parameter_1 (kd) = 0.32; parameter_2 (kex) = 20; parameter_3 (kin) = 9.36; parameter_4 (alpha) = 0.08; parameter_5 (CHX) = 0; parameter_6 (kp) = 21.3715; parameter_7 (kdp) = 24; parameter_8 (koff) = 60; parameter_11 (CIF) = 5.7; parameter_12 (D) = 4; parameter_13 (a) = 2.27; parameter_14 (S2tot) = 1
parameter_15 (S4tot) = 1; parameter_16 (rc0) = 0.05; parameter_17 (KSBI) = 0.196565; parameter_18 (k'T) = 100; parameter_22 (k'act) = 24.5383; parameter_23 (Tmax in ng/ml) = 2; parameter_24 (TSca) = 2; parameter_25 (k'cc) = 0.35; parameter_26 (k'synT) = 0; parameter_27 (k'synTbas) = 0; parameter_28 (MG132) = 0; Metabolite_9 (Initial for S2n) = 0.558934

Initial assignments
- species_4 = parameter_23 * parameter_24
- species_5 = (1 - parameter_16) / (parameter_4 + 1)
- species_6 = parameter_14 * parameter_2 * (1 + parameter_13) / (parameter_3 + parameter_13 * parameter_2)
- species_7 = (parameter_16 + parameter_4) / (1 + parameter_4)
- species_19 = parameter_15
- Metabolite_9 = species_10